Protein: NEU3 (neuraminidase 3)
Species: Homo sapiens
Database: PhosphoSitePlus regulatory sites
Protein type: EC 3.2.1.18; Glycan Metabolism - other glycan degradation; Hydrolase; Lipid Metabolism - sphingolipid
UniProt: Q9UQ49

Modified sites with a known effect (1):
- Y346 phosphorylation: QRVDLGIyLNQTPLE | domain BNR_2 | function: molecular association, regulation; phosphorylation | protein binding: GRB2 (induced) | note: lowers IRS-1 phosphorylation | PMID 12730204
